MNXR158245: HMR 0015

Reaction: 0.2949 hexadecanoate + 0.0016 (11Z,14Z)-eicosadienoate + 0.0001 nonadecanoate + 0.0001 henicosanoic acid + 0.0137 (5Z,8Z,11Z,14Z)-eicosatetraenoate + 0.0686 (9Z)-hexadecenoate + 0.0001 (11Z)-eicosenoate + 0.071 (9Z,12Z)-octadecadienoate + 0.0001 linoelaidic acid + 0.0017 (7Z,10Z,13Z,16Z)-docosatetraenoate + 0.0005 (9Z,12Z,15Z)-octadecatrienoate + 0.0003 (15Z)-tetracosenoate + 0.0016 (11Z,14Z,17Z)-eicosatrienoate + 0.0001 (4Z,7Z,10Z,13Z,16Z)-docosapentaenoate + 0.0002 (13Z)-docosenoate + 0.0056 heptadecanoate + 0.003 pentadecanoate + 0.0001 Tetracosahexaenoic acid, n-3 + 0.0001 (9Z,12Z,15Z,18Z,21Z)-tetracosapentaenoate + 0.0001 (6Z,9Z,12Z,15Z,18Z)-tetracosapentaenoate + 0.0001 tetracosatetraenoic acid n-6 + 0.3746 (9Z)-octadecenoate + 0.0001 (9E)-octadecenoate + 0.0001 (9E)-tetradecenoic acid + 0.0001 (13Z,16Z)-docosadienoic acid + 0.0001 cis-tetradec-5-enoic acid + 0.0025 (8Z,11Z,14Z)-eicosatrienoate + 0.0001 cetoleic acid + 0.0005 5Z,8Z,11Z-Eicosatrienoic Acid + 0.0001 (10Z,13Z,16Z)-docosatrienoate + 0.0001 7-Palmitoleic acid + 0.0001 (9Z)-heptadecenoic acid + 0.0001 cis-tetradec-7-enoic acid + 0.0005 hexacosanoate + 0.0001 tridecanoic acid + 0.1031 octadecanoate + 0.0001 7Z-octadecenoic acid + 0.0001 (Z)-icos-13-enoic acid + 0.0011 eicosanoate + 0.0283 tetradecanoate + 0.0012 tetracosanoate + 0.0048 (6Z,9Z,12Z)-octadecatrienoate + 0.0034 dodecanoate + 0.0001 8,11-Eicosadienoic acid + 0.0001 gadoleic acid + 0.0001 (6Z,9Z,12Z,15Z)-octadecatetraenoate + 0.0007 docosanoate + 0.0046 (4Z,7Z,10Z,13Z,16Z,19Z)-docosahexaenoate + 0.0019 (7Z,10Z,13Z,16Z,19Z)-docosapentaenoate + 0.0048 (10Z)-heptadecenoic acid + 0.002 (5Z,8Z,11Z,14Z,17Z)-eicosapentaenoate + 0.0001 13,16,19-Docosatrienoic acid + 0.0001 (13Z)-octadecenoic acid + 0.0001 vaccenic acid + 0.0001 (17Z)-hexacosenoate + 0.0001 lynenic acid + 0.0001 Bergstromic acid + 0.0001 all-cis-8,11,14,17-icosatetraenoic acid + 0.0002 tricosanoate = Nefa-Blood-Pool-In
Not balanced or not checked.
Compounds:
- hexadecanoate (MNXM108; chebi:7896), C16H31O2, charge -1, SMILES CCCCCCCCCCCCCCCC(=O)[O-]
- (11Z,14Z)-eicosadienoate (MNXM1106188; chebi:77220), C20H35O2, charge -1, SMILES CCCCC/C=C\C/C=C\CCCCCCCCCC(=O)[O-]
- nonadecanoate (MNXM1106852; chebi:78796), C19H37O2, charge -1, SMILES CCCCCCCCCCCCCCCCCCC(=O)[O-]
- henicosanoic acid (MNXM1106854; chebi:39248), C21H42O2, charge 0, SMILES CCCCCCCCCCCCCCCCCCCCC(=O)O
- (5Z,8Z,11Z,14Z)-eicosatetraenoate (MNXM1107770; chebi:32395), C20H31O2, charge -1, SMILES CCCCC/C=C\C/C=C\C/C=C\C/C=C\CCCC(=O)[O-]
- (9Z)-hexadecenoate (MNXM1107900; chebi:32372), C16H29O2, charge -1, SMILES CCCCCC/C=C\CCCCCCCC(=O)[O-]
- (11Z)-eicosenoate (MNXM1107952; chebi:32426), C20H37O2, charge -1, SMILES CCCCCCCC/C=C\CCCCCCCCCC(=O)[O-]
- (9Z,12Z)-octadecadienoate (MNXM1108069; chebi:30245), C18H31O2, charge -1, SMILES CCCCC/C=C\C/C=C\CCCCCCCC(=O)[O-]
- linoelaidic acid (MNXM1108070; chebi:75108), C18H32O2, charge 0, SMILES CCCCC/C=C/C/C=C/CCCCCCCC(=O)O
- (7Z,10Z,13Z,16Z)-docosatetraenoate (MNXM1108185; chebi:77225), C22H35O2, charge -1, SMILES CCCCC/C=C\C/C=C\C/C=C\C/C=C\CCCCCC(=O)[O-]
- (9Z,12Z,15Z)-octadecatrienoate (MNXM1108303; chebi:32387), C18H29O2, charge -1, SMILES CC/C=C\C/C=C\C/C=C\CCCCCCCC(=O)[O-]
- (15Z)-tetracosenoate (MNXM1108399; chebi:32392), C24H45O2, charge -1, SMILES CCCCCCCC/C=C\CCCCCCCCCCCCCC(=O)[O-]
- (11Z,14Z,17Z)-eicosatrienoate (MNXM1108488; chebi:77223), C20H33O2, charge -1, SMILES CC/C=C\C/C=C\C/C=C\CCCCCCCCCC(=O)[O-]
- (4Z,7Z,10Z,13Z,16Z)-docosapentaenoate (MNXM11427; chebi:77226), C22H33O2, charge -1, SMILES CCCCC/C=C\C/C=C\C/C=C\C/C=C\C/C=C\CCC(=O)[O-]
- (13Z)-docosenoate (MNXM11520; chebi:32393), C22H41O2, charge -1, SMILES CCCCCCCC/C=C\CCCCCCCCCCCC(=O)[O-]
- heptadecanoate (MNXM11802; chebi:32366), C17H33O2, charge -1, SMILES CCCCCCCCCCCCCCCCC(=O)[O-]
- pentadecanoate (MNXM12597; chebi:78795), C15H29O2, charge -1, SMILES CCCCCCCCCCCCCCC(=O)[O-]
- Tetracosahexaenoic acid, n-3 (MNXM12996; biggM:tethex3), C24H35O2, charge -1, SMILES CC/C=C\C/C=C\C/C=C\C/C=C\C/C=C\CC=CCCCCC(=O)[O-]
- (9Z,12Z,15Z,18Z,21Z)-tetracosapentaenoate (MNXM12997; chebi:77201), C24H37O2, charge -1, SMILES CC/C=C\C/C=C\C/C=C\C/C=C\C/C=C\CCCCCCCC(=O)[O-]
- (6Z,9Z,12Z,15Z,18Z)-tetracosapentaenoate (MNXM12998; chebi:77228), C24H37O2, charge -1, SMILES CCCCC/C=C\C/C=C\C/C=C\C/C=C\C/C=C\CCCCC(=O)[O-]
- tetracosatetraenoic acid n-6 (MNXM12999; chebi:187924), C24H40O2, charge 0, SMILES CCCCCCCCCCCCCCC/C=C/C=C/C=C/C=C/C(=O)O
- (9Z)-octadecenoate (MNXM1364393; chebi:30823), C18H33O2, charge -1, SMILES CCCCCCCC/C=C\CCCCCCCC(=O)[O-]
- (9E)-octadecenoate (MNXM1364394; chebi:30825), C18H33O2, charge -1, SMILES CCCCCCCC/C=C/CCCCCCCC(=O)[O-]
- (9E)-tetradecenoic acid (MNXM1364443; chebi:131381), C14H26O2, charge 0, SMILES CCCC/C=C/CCCCCCCC(=O)O
- (13Z,16Z)-docosadienoic acid (MNXM1364555; chebi:75117), C22H40O2, charge 0, SMILES CCCCC/C=C\C/C=C\CCCCCCCCCCCC(=O)O
- cis-tetradec-5-enoic acid (MNXM1369296; chebi:70716), C14H26O2, charge 0, SMILES CCCCCCCC/C=C\CCCC(=O)O
- (8Z,11Z,14Z)-eicosatrienoate (MNXM1370278; chebi:71589), C20H33O2, charge -1, SMILES CCCCC/C=C\C/C=C\C/C=C\CCCCCCC(=O)[O-]
- cetoleic acid (MNXM1371502; chebi:32428), C22H42O2, charge 0, SMILES CCCCCCCCCC/C=C\CCCCCCCCCC(=O)O
- 5Z,8Z,11Z-Eicosatrienoic Acid (MNXM1371635; biggM:M02457), C20H34O2, charge 0, SMILES CCCCCCCC/C=C/C/C=C/C/C=C/CCCC(=O)O
- (10Z,13Z,16Z)-docosatrienoate (MNXM149265; chebi:82903), C22H37O2, charge -1, SMILES CCCCC/C=C\C/C=C\C/C=C\CCCCCCCCC(=O)[O-]
- 7-Palmitoleic acid (MNXM149560; chebi:165483), C16H30O2, charge 0, SMILES CCCCCCCCC/C=C/CCCCC(=O)O
- (9Z)-heptadecenoic acid (MNXM153514; chebi:84328), C17H32O2, charge 0, SMILES CCCCCCC/C=C\CCCCCCCC(=O)O
- cis-tetradec-7-enoic acid (MNXM153529; chebi:53206), C14H26O2, charge 0, SMILES CCCCCC/C=C\CCCCCC(=O)O
- hexacosanoate (MNXM1833; chebi:31013), C26H51O2, charge -1, SMILES CCCCCCCCCCCCCCCCCCCCCCCCCC(=O)[O-]
- tridecanoic acid (MNXM22174; chebi:45919), C13H26O2, charge 0, SMILES CCCCCCCCCCCCC(=O)O
- octadecanoate (MNXM236; chebi:25629), C18H35O2, charge -1, SMILES CCCCCCCCCCCCCCCCCC(=O)[O-]
- 7Z-octadecenoic acid (MNXM24151; chebi:170099), C18H34O2, charge 0, SMILES CCCCCCCCCC/C=C\CCCCCC(=O)O
- (Z)-icos-13-enoic acid (MNXM24465; chebi:134479), C20H38O2, charge 0, SMILES CCCCCC/C=C\CCCCCCCCCCCC(=O)O
- eicosanoate (MNXM2976; chebi:32360), C20H39O2, charge -1, SMILES CCCCCCCCCCCCCCCCCCCC(=O)[O-]
- tetradecanoate (MNXM314; chebi:30807), C14H27O2, charge -1, SMILES CCCCCCCCCCCCCC(=O)[O-]
- tetracosanoate (MNXM3297; chebi:31014), C24H47O2, charge -1, SMILES CCCCCCCCCCCCCCCCCCCCCCCC(=O)[O-]
- (6Z,9Z,12Z)-octadecatrienoate (MNXM3995; chebi:32391), C18H29O2, charge -1, SMILES CCCCC/C=C\C/C=C\C/C=C\CCCCC(=O)[O-]
- dodecanoate (MNXM402; chebi:18262), C12H23O2, charge -1, SMILES CCCCCCCCCCCC(=O)[O-]
- 8,11-Eicosadienoic acid (MNXM489476; chebi:180356), C20H36O2, charge 0, SMILES CCCCCCCC/C=C/C/C=C/CCCCCCC(=O)O
- gadoleic acid (MNXM54093; chebi:32419), C20H38O2, charge 0, SMILES CCCCCCCCCC/C=C\CCCCCCCC(=O)O
- (6Z,9Z,12Z,15Z)-octadecatetraenoate (MNXM5608; chebi:77222), C18H27O2, charge -1, SMILES CC/C=C\C/C=C\C/C=C\C/C=C\CCCCC(=O)[O-]
- docosanoate (MNXM7102; chebi:23858), C22H43O2, charge -1, SMILES CCCCCCCCCCCCCCCCCCCCCC(=O)[O-]
- (4Z,7Z,10Z,13Z,16Z,19Z)-docosahexaenoate (MNXM7161; chebi:77016), C22H31O2, charge -1, SMILES CC/C=C\C/C=C\C/C=C\C/C=C\C/C=C\C/C=C\CCC(=O)[O-]
- (7Z,10Z,13Z,16Z,19Z)-docosapentaenoate (MNXM726718; chebi:77224), C22H33O2, charge -1, SMILES CC/C=C\C/C=C\C/C=C\C/C=C\C/C=C\CCCCCC(=O)[O-]
- (10Z)-heptadecenoic acid (MNXM727337; chebi:75094), C17H32O2, charge 0, SMILES CCCCCC/C=C\CCCCCCCCC(=O)O
- (5Z,8Z,11Z,14Z,17Z)-eicosapentaenoate (MNXM727959; chebi:58562), C20H29O2, charge -1, SMILES CC/C=C\C/C=C\C/C=C\C/C=C\C/C=C\CCCC(=O)[O-]
- 13,16,19-Docosatrienoic acid (MNXM729337; chebi:80549), C22H38O2, charge 0, SMILES CC/C=C/C/C=C/C/C=C/CCCCCCCCCCCC(=O)O
- (13Z)-octadecenoic acid (MNXM733574; chebi:82617), C18H34O2, charge 0, SMILES CCCC/C=C\CCCCCCCCCCCC(=O)O
- vaccenic acid (MNXM739463; chebi:36023), C18H34O2, charge 0, SMILES CCCCCCC=CCCCCCCCCCC(=O)O
- (17Z)-hexacosenoate (MNXM741114; chebi:77221), C26H49O2, charge -1, SMILES CCCCCCCC/C=C\CCCCCCCCCCCCCCCC(=O)[O-]
- lynenic acid (MNXM744522; chebi:197291), C22H36O2, charge 0, SMILES CC/C=C\C/C=C\C/C=C\C/C=C\CCCCCCCCC(=O)O
- Bergstromic acid (MNXM744526; chebi:197303), C24H40O2, charge 0, SMILES CC/C=C\C/C=C\C/C=C\C/C=C\CCCCCCCCCCC(=O)O
- all-cis-8,11,14,17-icosatetraenoic acid (MNXM8573; chebi:71488), C20H32O2, charge 0, SMILES CC/C=C\C/C=C\C/C=C\C/C=C\CCCCCCC(=O)O
- tricosanoate (MNXM87883; chebi:79007), C23H45O2, charge -1, SMILES CCCCCCCCCCCCCCCCCCCCCCC(=O)[O-]
- Nefa-Blood-Pool-In (MNXM1092280; biggM:M02560)

The same reaction in each source database:
- BiGG HMR_0015 (HMR 0015): 0.0034 Dodecanoate (n-C12:0) + 0.2949 Hexadecanoate (n-C16:0) + 0.0686 Hexadecenoate (n-C16:1) + 0.1031 Octadecanoate (n-C18:0) + 0.3746 Octadecenoate (n-C18:1) + 0.0283 Tetradecanoate (n-C14:0) + 0.0001 Tetradecenoate (n-C14:1) + 0.0005 Hexacosanoate  n C260  C26H51O2 + 0.0017 Adrenic acid + 0.0011 Arachidic acid + 0.0137 Arachidonic acid + 0.0019 Clupanodonic acid + 0.0046 Cervonic acid, C22:6 n-3 + 0.0001 Docosa-4,7,10,13,16-pentaenoic acid (n-6) + 0.0025 Dihomo-gamma-linolenic acid (n-6) + 0.0001 Eicosatetranoic acid + 0.0001 Elaidic acid + 0.0056 Heptadecanoate  C170  C17H33O2 + 0.0012 Lignoceric acid + 0.0001 Linoelaidic acid (all trans C18:2) + 0.071 Linoleic acid (all cis C18:2) n-6 + 0.0005 Alpha-Linolenic acid, C18:3, n-3 + 0.0048 Gamma-linolenic acid + 0.0003 Nervonic acid + 0.003 Pentadecanoate  C150  C15H29O2 + 0.0001 Stearidonic acid C18:4, n-3 + 0.0001 Tetracosahexaenoic acid, n-3 + 0.0001 Tetracosapentaenoic acid, n-3 + 0.0001 Tetracosapentaenoic acid, n-6 + 0.0001 Tetracosatetraenoic acid n-6 + 0.002 Timnodonic acid C20:5, n-3 + 0.0001 Vaccenic acid + 0.0007 Behenate, Docosanoate + 0.0002 13Z)-13-docosenoic acid + 0.0001 11-cis-eicosenoate + 0.0048 10Z-Heptadecenoic Acid + 0.0016 11Z,14Z-Eicosadienoic Acid + 0.0016 11Z,14Z,17Z-Eicosatrienoic Acid + 0.0001 13Z-Eicosenoic Acid + 0.0001 13Z-Octadecenoic Acid + 0.0001 13Z,16Z-Docosadienoic Acid + 0.0001 7Z-Octadecenoic Acid + 0.0001 7Z-Tetradecenoic Acid + 0.0001 10Z,13Z,16Z,19Z-Docosatetraenoic Acid + 0.0001 10Z,13Z,16Z-Docosatriynoic Acid + 0.0001 12Z,15Z,18Z,21Z-Tetracosatetraenoic Acid + 0.0001 13Z,16Z,19Z-Docosatrienoic Acid + 0.0001 7Z-Hexadecenoic Acid + 0.0001 8Z,11Z-Eicosadienoic Acid + 0.0001 9Z-Eicosenoic Acid + 0.0001 9Z-Heptadecenoic Acid + 0.0001 11Z-Docosenoic Acid + 0.0001 Heneicosanoic Acid + 0.0005 5Z,8Z,11Z-Eicosatrienoic Acid + 0.0001 Nonadecanoic Acid + 0.0001 5Z-Tetradecenoic Acid + 0.0002 Tricosanoic Acid + 0.0001 Tridecanoic Acid + 0.0001 17Z-Hexacosenoic Acid = Nefa-Blood-Pool-In
